SLC17A1 (Homo sapiens): relations recorded in Recon X
These relations were computed from reaction records, so a cited paper may support only one of the underlying steps.

SLC17A1 catalyses a step that follows the step catalysed by ATP1A1 [PMID 2078500, 2430951, 2477373, 2559024, 2838329, 8288239 and 26 more]; ATP1A2 [PMID 2078500, 2430951, 2477373, 2559024, 2838329, 8288239 and 26 more]; ATP1A3 [PMID 2078500, 2430951, 2477373, 2559024, 2838329, 8288239 and 26 more]; ATP1A4 [PMID 2078500, 2430951, 2477373, 2559024, 2838329, 8288239 and 26 more]; ATP1B1 [PMID 2078500, 2430951, 2477373, 2559024, 2838329, 8288239 and 26 more]; ATP1B2 [PMID 2078500, 2430951, 2477373, 2559024, 2838329, 8288239 and 26 more]; ATP1B3 [PMID 2078500, 2430951, 2477373, 2559024, 2838329, 8288239 and 26 more]; ATP1B4 [PMID 8815811, 8833915, 9159180, 10456317, 12750889, 12759754 and 1 more]; CLTRN [PMID 8815811, 12750889, 12759754, 12811560, 15632147, 18195088 and 3 more]; RRM1 [PMID 1324004, 2206910, 8815811, 12719981, 12750889, 12759754 and 6 more]; RRM2 [PMID 1324004, 2206910, 8815811, 12719981, 12750889, 12759754 and 6 more]; RRM2B [PMID 1324004, 2206910, 8815811, 12719981, 12750889, 12759754 and 6 more]; SLC10A2 [PMID 6469982, 7592981, 8132774, 8815811, 9109432, 12750889 and 4 more]; SLC12A1 [PMID 7629105, 8640224, 8815811, 10617769, 12657561, 12739168 and 3 more]; SLC12A3 [PMID 8528245, 8670281, 8812482, 8815811, 12739168, 12750889 and 2 more]; SLC13A1 [PMID 8815811, 10811962, 11161786, 12750889, 12759754, 12811560]; SLC13A2 [PMID 8815811, 8946005, 8967342, 12177002, 12445824, 12750889 and 2 more]; SLC13A3 [PMID 8815811, 10099705, 10794676, 12750889, 12759754, 12811560]; SLC13A4 [PMID 8815811, 10535998, 12750889, 12759754, 12811560, 15607730]; SLC13A5 [PMID 8815811, 8946005, 8967342, 12177002, 12445824, 12750889 and 2 more]; SLC1A1 [PMID 8815811, 12750889, 12759754, 12811560, 14530974]; SLC1A2 [PMID 8815811, 12750889, 12759754, 12811560, 14530974]; SLC1A4 [PMID 8815811, 11824937, 12750889, 12759754, 12811560, 14502423 and 1 more]; SLC1A5 [PMID 8815811, 12750889, 12759754, 12811560, 14530974]; SLC1A6 [PMID 8815811, 12750889, 12759754, 12811560, 14530974].
SLC17A1 catalyses a step that follows the step catalysed by SLC1A7 [PMID 8815811, 12750889, 12759754, 12811560, 14530974]; SLC22A5 [PMID 8815811, 10747860, 10891391, 10930503, 11133652, 11325958 and 5 more]; SLC23A1 [PMID 8815811, 10471399, 10556483, 10556521, 10631088, 11396616 and 6 more]; SLC24A2 [PMID 8815811, 9478004, 10484410, 10662833, 11294880, 12379639 and 4 more]; SLC24A3 [PMID 8815811, 9478004, 10484410, 10662833, 11294880, 12379639 and 4 more]; SLC25A20 [PMID 8815811, 10823827, 12750889, 12759754, 12811560]; SLC27A2 [PMID 8815811, 10479480, 12750889, 12759754, 12811560, 12856180 and 1 more]; SLC27A3 [PMID 8815811, 9878842, 12750889, 12759754, 12811560, 12856180 and 1 more]; SLC27A4 [PMID 8815811, 9878842, 12750889, 12759754, 12811560, 12856180 and 1 more]; SLC27A5 [PMID 8815811, 10479480, 12750889, 12759754, 12811560, 12856180 and 1 more]; SLC28A2 [PMID 8815811, 12750889, 12759754, 12811560, 12856181]; SLC28A3 [PMID 8815811, 12750889, 12759754, 12811560, 12856181]; SLC38A1 [PMID 1348489, 1376926, 7534987, 8815811, 8954799, 10391915 and 13 more]; SLC38A2 [PMID 1348489, 7534987, 8815811, 8954799, 10747860, 10891391 and 11 more]; SLC38A3 [PMID 8815811, 10823827, 12750889, 12759754, 12811560, 12845534 and 1 more]; SLC38A4 [PMID 1348489, 1376926, 7534987, 8815811, 8954799, 10391915 and 13 more]; SLC38A5 [PMID 8815811, 10823827, 12750889, 12759754, 12811560, 12845534 and 1 more]; SLC3A1 [PMID 8815811, 12750889, 12759754, 12811560, 14770310]; SLC3A2 [PMID 1348489, 1376926, 7534987, 8815811, 8954799, 10391915 and 13 more]; SLC4A10 [PMID 8815811, 12750889, 12759754, 12811560, 14722772]; SLC4A7 [PMID 2078500, 8288239, 8302848, 8327470, 8815811, 9235899 and 22 more]; SLC4A8 [PMID 8815811, 12750889, 12759754, 12811560, 14722772]; SLC5A1 [PMID 8815811, 12750889, 12759754, 12811560, 14642859, 20522896]; SLC5A10 [PMID 1372904, 1415574, 7537337, 7789985, 8282810, 8815811 and 7 more]; SLC5A11 [PMID 1372904, 7537337, 7789985, 8815811, 12039040, 12133831 and 5 more].
SLC17A1 catalyses a step that follows the step catalysed by SLC5A12 [PMID 1372904, 1415574, 7537337, 7789985, 8282810, 8815811 and 7 more]; SLC5A2 [PMID 1372904, 1415574, 7537337, 7789985, 8282810, 8815811 and 7 more]; SLC5A3 [PMID 1372904, 1415574, 7537337, 7789985, 8282810, 8815811 and 9 more]; SLC5A5 [PMID 8559252, 8806637, 8815811, 9341168, 10893432, 11034615 and 6 more]; SLC5A7 [PMID 8815811, 11027560, 11068039, 12675135, 12750889, 12759754 and 1 more]; SLC5A9 [PMID 1372904, 1415574, 7537337, 7789985, 8282810, 8815811 and 8 more]; SLC6A1 [PMID 8815811, 12719981, 12750889, 12759754, 12811560]; SLC6A11 [PMID 8815811, 12719981, 12750889, 12759754, 12811560]; SLC6A12 [PMID 8815811, 12719981, 12750889, 12759754, 12811560]; SLC6A13 [PMID 8815811, 12719981, 12750889, 12759754, 12811560]; SLC6A14 [PMID 1348489, 1376926, 7534987, 8815811, 8954799, 10391915 and 16 more]; SLC6A2 [PMID 8815811, 12719981, 12750889, 12759754, 12811560]; SLC6A20 [PMID 8815811, 12750889, 12759754, 12811560, 15632147, 18195088 and 3 more]; SLC6A3 [PMID 8815811, 12719981, 12750889, 12759754, 12811560]; SLC6A4 [PMID 8815811, 12719981, 12750889, 12759754, 12811560]; SLC6A5 [PMID 8815811, 12719981, 12750889, 12759754, 12811560]; SLC6A6 [PMID 1324004, 2206910, 8010975, 8815811, 12719981, 12750889 and 6 more]; SLC6A7 [PMID 8815811, 12719981, 12750889, 12759754, 12811560]; SLC6A8 [PMID 8815811, 12719981, 12750889, 12759754, 12811560]; SLC7A1 [PMID 1348489, 1376926, 7534987, 8815811, 8954799, 10391915 and 13 more]; SLC7A2 [PMID 1348489, 1376926, 7534987, 8815811, 8954799, 10391915 and 13 more]; SLC7A3 [PMID 1348489, 1376926, 7534987, 8815811, 8954799, 10391915 and 13 more]; SLC7A5 [PMID 8815811, 12750889, 12759754, 12811560, 14770309, 14770310]; SLC7A6 [PMID 8815811, 11546643, 12750889, 12759754, 12811560, 14770309 and 2 more]; SLC7A7 [PMID 8815811, 11546643, 12750889, 12759754, 12811560, 14770310 and 1 more].
SLC17A1 catalyses a step that follows the step catalysed by SLC8A2 [PMID 2484986, 8815811, 12406570, 12750889, 12759754, 12811560]; SLC9A1 [PMID 2536298, 2581505, 7631746, 8199403, 8595899, 8815811 and 5 more]; SLC9A2 [PMID 2536298, 2581505, 7631746, 8199403, 8595899, 8815811 and 5 more]; SLC9A3 [PMID 2536298, 2581505, 7631746, 8199403, 8595899, 8815811 and 5 more]; SLC9A7 [PMID 8815811, 11279194, 12750889, 12759754, 12811560, 15522866]; SLC9A8 [PMID 8815811, 11279194, 12750889, 12759754, 12811560, 15522866].
SLC17A1 catalyses a step that precedes the step catalysed by ATP1A1 [PMID 2078500, 2430951, 2477373, 2559024, 2838329, 8288239 and 26 more]; ATP1A2 [PMID 2078500, 2430951, 2477373, 2559024, 2838329, 8288239 and 26 more]; ATP1A3 [PMID 2078500, 2430951, 2477373, 2559024, 2838329, 8288239 and 26 more]; ATP1A4 [PMID 2078500, 2430951, 2477373, 2559024, 2838329, 8288239 and 26 more]; ATP1B1 [PMID 2078500, 2430951, 2477373, 2559024, 2838329, 8288239 and 26 more]; ATP1B2 [PMID 2078500, 2430951, 2477373, 2559024, 2838329, 8288239 and 26 more]; ATP1B3 [PMID 2078500, 2430951, 2477373, 2559024, 2838329, 8288239 and 26 more]; ATP1B4 [PMID 8815811, 8833915, 9159180, 10456317, 12750889, 12759754 and 1 more]; CLTRN [PMID 8815811, 12750889, 12759754, 12811560, 15632147, 18195088 and 3 more]; RRM1 [PMID 1324004, 2206910, 8815811, 12719981, 12750889, 12759754 and 6 more]; RRM2 [PMID 1324004, 2206910, 8815811, 12719981, 12750889, 12759754 and 6 more]; RRM2B [PMID 1324004, 2206910, 8815811, 12719981, 12750889, 12759754 and 6 more]; SLC10A2 [PMID 6469982, 7592981, 8132774, 8815811, 9109432, 12750889 and 4 more]; SLC12A1 [PMID 7629105, 8640224, 8815811, 10617769, 12657561, 12739168 and 3 more]; SLC12A3 [PMID 8528245, 8670281, 8812482, 8815811, 12739168, 12750889 and 2 more]; SLC13A1 [PMID 8815811, 10811962, 11161786, 12750889, 12759754, 12811560]; SLC13A2 [PMID 8815811, 8946005, 8967342, 12177002, 12445824, 12750889 and 2 more]; SLC13A3 [PMID 8815811, 10099705, 10794676, 12750889, 12759754, 12811560]; SLC13A4 [PMID 8815811, 10535998, 12750889, 12759754, 12811560, 15607730]; SLC13A5 [PMID 8815811, 8946005, 8967342, 12177002, 12445824, 12750889 and 2 more]; SLC1A1 [PMID 8815811, 12750889, 12759754, 12811560, 14530974]; SLC1A2 [PMID 8815811, 12750889, 12759754, 12811560, 14530974]; SLC1A4 [PMID 8815811, 11824937, 12750889, 12759754, 12811560, 14502423 and 1 more]; SLC1A5 [PMID 8815811, 12750889, 12759754, 12811560, 14530974]; SLC1A6 [PMID 8815811, 12750889, 12759754, 12811560, 14530974].
SLC17A1 catalyses a step that precedes the step catalysed by SLC1A7 [PMID 8815811, 12750889, 12759754, 12811560, 14530974]; SLC22A5 [PMID 8815811, 10747860, 10891391, 10930503, 11133652, 11325958 and 5 more]; SLC23A1 [PMID 8815811, 10471399, 10556483, 10556521, 10631088, 11396616 and 6 more]; SLC24A2 [PMID 8815811, 9478004, 10484410, 10662833, 11294880, 12379639 and 4 more]; SLC24A3 [PMID 8815811, 9478004, 10484410, 10662833, 11294880, 12379639 and 4 more]; SLC25A20 [PMID 8815811, 10823827, 12750889, 12759754, 12811560]; SLC27A2 [PMID 8815811, 10479480, 12750889, 12759754, 12811560, 12856180 and 1 more]; SLC27A3 [PMID 8815811, 9878842, 12750889, 12759754, 12811560, 12856180 and 1 more]; SLC27A4 [PMID 8815811, 9878842, 12750889, 12759754, 12811560, 12856180 and 1 more]; SLC27A5 [PMID 8815811, 10479480, 12750889, 12759754, 12811560, 12856180 and 1 more]; SLC28A2 [PMID 8815811, 12750889, 12759754, 12811560, 12856181]; SLC28A3 [PMID 8815811, 12750889, 12759754, 12811560, 12856181]; SLC38A1 [PMID 1348489, 1376926, 7534987, 8815811, 8954799, 10391915 and 13 more]; SLC38A2 [PMID 1348489, 7534987, 8815811, 8954799, 10747860, 10891391 and 11 more]; SLC38A3 [PMID 8815811, 10823827, 12750889, 12759754, 12811560, 12845534 and 1 more]; SLC38A4 [PMID 1348489, 1376926, 7534987, 8815811, 8954799, 10391915 and 13 more]; SLC38A5 [PMID 8815811, 10823827, 12750889, 12759754, 12811560, 12845534 and 1 more]; SLC3A1 [PMID 8815811, 12750889, 12759754, 12811560, 14770310]; SLC3A2 [PMID 1348489, 1376926, 7534987, 8815811, 8954799, 10391915 and 13 more]; SLC4A10 [PMID 8815811, 12750889, 12759754, 12811560, 14722772]; SLC4A7 [PMID 2078500, 8288239, 8302848, 8327470, 8815811, 9235899 and 22 more]; SLC4A8 [PMID 8815811, 12750889, 12759754, 12811560, 14722772]; SLC5A1 [PMID 1372904, 2490366, 7537337, 7789985, 8063771, 8559252 and 14 more]; SLC5A10 [PMID 1372904, 1415574, 7537337, 7789985, 8282810, 8815811 and 7 more]; SLC5A11 [PMID 1372904, 7537337, 7789985, 8815811, 12039040, 12133831 and 5 more].
SLC17A1 catalyses a step that precedes the step catalysed by SLC5A12 [PMID 1372904, 1415574, 7537337, 7789985, 8282810, 8815811 and 7 more]; SLC5A2 [PMID 1372904, 1415574, 7537337, 7789985, 8282810, 8815811 and 7 more]; SLC5A3 [PMID 1372904, 1415574, 2490366, 7537337, 7789985, 8063771 and 18 more]; SLC5A5 [PMID 1372904, 2490366, 7537337, 7789985, 8063771, 8559252 and 12 more]; SLC5A7 [PMID 8815811, 11027560, 11068039, 12675135, 12750889, 12759754 and 1 more]; SLC5A9 [PMID 1372904, 1415574, 7537337, 7789985, 8282810, 8815811 and 8 more]; SLC6A1 [PMID 8815811, 12719981, 12750889, 12759754, 12811560]; SLC6A11 [PMID 8815811, 12719981, 12750889, 12759754, 12811560]; SLC6A12 [PMID 8815811, 12719981, 12750889, 12759754, 12811560]; SLC6A13 [PMID 8815811, 12719981, 12750889, 12759754, 12811560]; SLC6A14 [PMID 1348489, 1376926, 7534987, 8815811, 8954799, 10391915 and 16 more]; SLC6A2 [PMID 8815811, 12719981, 12750889, 12759754, 12811560]; SLC6A20 [PMID 8815811, 12750889, 12759754, 12811560, 15632147, 18195088 and 3 more]; SLC6A3 [PMID 8815811, 12719981, 12750889, 12759754, 12811560]; SLC6A4 [PMID 8815811, 12719981, 12750889, 12759754, 12811560]; SLC6A5 [PMID 8815811, 12719981, 12750889, 12759754, 12811560]; SLC6A6 [PMID 1324004, 2206910, 8010975, 8815811, 12719981, 12750889 and 6 more]; SLC6A7 [PMID 8815811, 12719981, 12750889, 12759754, 12811560]; SLC6A8 [PMID 8815811, 12719981, 12750889, 12759754, 12811560]; SLC7A1 [PMID 1348489, 1376926, 7534987, 8815811, 8954799, 10391915 and 13 more]; SLC7A2 [PMID 1348489, 1376926, 7534987, 8815811, 8954799, 10391915 and 13 more]; SLC7A3 [PMID 1348489, 1376926, 7534987, 8815811, 8954799, 10391915 and 13 more]; SLC7A5 [PMID 8815811, 12750889, 12759754, 12811560, 14770309, 14770310]; SLC7A6 [PMID 8815811, 11546643, 12750889, 12759754, 12811560, 14770309 and 2 more]; SLC7A7 [PMID 8815811, 11546643, 12750889, 12759754, 12811560, 14770310 and 1 more].
SLC17A1 catalyses a step that precedes the step catalysed by SLC8A2 [PMID 2484986, 8815811, 12406570, 12750889, 12759754, 12811560]; SLC9A1 [PMID 2536298, 2581505, 7631746, 7759094, 8199403, 8595899 and 7 more]; SLC9A2 [PMID 2536298, 2581505, 7631746, 7759094, 8199403, 8595899 and 7 more]; SLC9A3 [PMID 2536298, 2581505, 7631746, 7759094, 8199403, 8595899 and 7 more]; SLC9A4 [PMID 2536298, 2581505, 7631746, 7759094, 8199403, 8595899 and 7 more]; SLC9A7 [PMID 2078500, 8288239, 8302848, 8327470, 8815811, 10198426 and 13 more]; SLC9A8 [PMID 2078500, 8288239, 8302848, 8327470, 8815811, 10198426 and 12 more].
SLC17A1 controls transport of the chemical Sodium [PMID 8815811, 12750889, 12759754, 12811560].